Text mining of the figure suggests these Homo sapiens genes: ACP5, CD40LG, TRAF2, TRRAP, TDRD7, SCYL1, CXCL12, PDCD1, RPL17, SNCA, SPATA2, CD274

Caption: Illustration of the mechanisms underlying LPD nanoparticles-mediated combination immunotherapy with PD-L1 and CXCL12 trap for the treatment of pancreatic cancer. Plasmids encoding PD-L1 and CXCL12 trap were encapsulated into nanoparticles. Local and transient delivery of the encapsulated plasmids reduced their systemic toxicity and allowed accumulation in perivascular cells. The CXCL12 capture protein secreted from perivascular cells promoted effective capture of CXCL12 chemokines, which not only directly reduced infiltration of immunosuppressive cells (such as MDSCs and Tregs) through the CXCL12 / CXCR4 axis, but also inhibited the expression of PD-L1 by regulating the MAPK pathway. Reproduced with permission from , copyright 2017 American Chemical Society.
Paper: Engineering Nanoparticles for Targeted Remodeling of the Tumor Microenvironment to Improve Cancer Immunotherapy. Shan Gao, et al. Theranostics. 2019;9(1):126-151. PMC6332787, F6
Pathway figure: Illustration of the mechanisms underlying LPD nanoparticles-mediated combination immunotherapy with PD-L1 and CXCL12 trap for the treatment of pancreatic cancer
